APJ1 (SGD:S000005021)
GO-CAM causal activity model. Organism: Saccharomyces cerevisiae S288C.

Annotated activities:
- APJ1 has ATPase activator activity [PMID 23329686]
- APJ1 acts in protein sumoylation [PMID 23329686]
- APJ1 has obsolete unfolded protein binding [PMID 11923285]
- APJ1 has zinc ion binding [PMID 30358795]
Other statements:
- APJ1 (located in cytoplasm) [PMID 14562095]
- APJ1 (located in mitochondrion) [PMID 16823961]
- APJ1 (located in nuclear periphery) [PMID 25817432]
- APJ1 (located in nucleus) [PMID 22842922]